MNXR165039: glutamate formimidoyltransferase

Reaction: N-formyl-L-glutamate + a tetrahydrofolate = a (6S)-5-formyltetrahydrofolate + L-glutamate
Not balanced or not checked.
EC numbers: 2.1.2.5 (glutamate formimidoyltransferase)

The same reaction in each source database:
- MetaCyc RXN-20716: a (6S)-5-formyltetrahydrofolate + L-glutamate => N-formyl-L-glutamate + a tetrahydrofolate + H+
